OptFlux repository model iRR1083: Exchange and demand reactions
Organism: Salmonella enterica subsp. enterica serovar Typhimurium str. LT2
197 reactions.

Boundary reactions, extra_organism, both ways: S Propane 1 2 diol; 1 5 Diaminopentane; meso 2 6 Diaminoheptanedioate; 2 Aminoethyl phosphonate; 2 Dehydro 3 deoxy D gluconate; D Glycerate 2 phosphate; 3 Phospho D glycerate; 4 Aminobutanoate; 4 Hydroxyphenylacetate; Acetate; Acetaldehyde; N Acetyl D glucosamine; N Acetyl D mannosamine; N Acetylneuraminate; Adenine; Adenosine; 2 Oxoglutarate; D Alanine; ala L Thr L; ala L asp L; L Alanine; Ala Gln; ala L glu L; L alanylglycine; Ala His; Ala Leu; Allantoin; ampicillin; L Arabinose; L Arginine; L Ascorbate; L Asparagine; D Aspartate; L Aspartate; chloramphenicol; Cobinamide; Cob I alamin; cellobiose; cefotaxime; Cys Gly; Chitobiose; Citrate; L Citrulline; Chloride; CO2; Co2; ciprofloxacin; L Carnitine; Cytosine; Cu2; L Cysteine; Cytidine; Deoxyadenosine; Deoxycytidine; dodecanoate C120; Deoxyguanosine; Dihydroxyacetone; Deoxyinosine; Dimethyl sulfide; Dimethyl sulfoxide; Deoxyribose; Deoxyuridine; Ethanolamine; Ethanol; Fe2; Ferrichrome; fluoroquinolone deriv; Formate; D Fructose; L Fucose; Fumarate; D Glucose 6 phosphate; D Galactose; D Galactonate; D Galactarate; Galactitol; D Glucosamine; gamma butyrobetaine; D Glucose; D Gluconate; D Glucarate; D Glucuronate; L Glutamine; D Glutamate; L Glutamate; gly asn L; gly asp L; Glycine; Gly Gln; gly glu L; Gly Met; gly pro L; Glycine betaine; sn Glycerol 3 phosphate; R Glycerate; Glycerol; Glycolate; Guanosine; Reduced glutathione; Guanine; Hydrogen peroxide; H2O; Hydrogen sulfide; H; hexadecanoate n C160; L Histidine; L Homoserine; Hypoxanthine; Isocitrate; L Idonate; L Isoleucine; Indole; myo Inositol; Inosine; K; D Lactate; L Lactate; L Leucine; L Lyxose; lipopolysaccharide core in salmonella; L Lysine; L Malate; Maltose; Maltohexaose; Maltopentaose; Maltotriose; Maltotetraose; D Mannose 6 phosphate; D Mannose; Mellibiose; D Methionine; met L ala L; L Methionine; L methionine R oxide; L Methionine S oxide; Mg; D Mannitol; Nitrous oxide; Sodium; Nicotinamide; Ammonium; Ni2; NMN; Nitrite; Nitrate; Nitric oxide NO; Superoxide; O2; o antigen Salmonella typhimurium; Oxaloacetate.
Boundary reactions, extra_organism, both ways: octadecanoate n C180; octadecenoate n C181; L Ornithine; Penicillin G; Phosphoenolpyruvate; L Phenylalanine; Phosphate; R Pantothenate; Phenylpropanoate; L Proline; Putrescine; Pyruvate; D Ribose; L Rhamnose; N Ribosylnicotinamide; D Sorbitol; D Serine; L Serine; Sulfite; Sulfate; Spermidine; Succinate; D Tartrate; L tartarate; tricarballylate; Thiamin; L Threonine; Thymine; Thymidine; Trimethylamine; Trimethylamine N oxide; Tridecanoate; Trehalose; L Tryptophan; Thiosulfate; tetradecanoate C140; Trithionate; tetrathionate; L Tyrosine; Undecaprenyl diphosphate galactose rhamnose mannose abequose acetyl; Uracil; Urea; Uridine; L Valine; Xanthine; Xanthosine; D Xylose.